glycine betaine degradation IV (MetaCyc pathway; reactions matched in BKMS-react)

- glycine betaine-corrinoid protein Co-methyltransferase (EC 2.1.1.376): glycine betaine + a [Co(I) glycine betaine-specific corrinoid protein] = N,N-dimethylglycine + a [methyl-Co(III) glycine betaine-specific corrinoid protein]
   note: natural substrates, protein
   ids: MetaCyc RXN-21056; BRENDA BR53279
- [methyl-Co(III) glycine betaine-specific corrinoid protein]-tetrahydrofolate methyltransferase (EC 2.1.1.378): [methyl-Co(III) glycine betaine-specific corrinoid protein] + tetrahydrofolate = 5-methyltetrahydrofolate + [Co(I) glycine betaine-specific corrinoid protein] + H+
   note: natural substrates, protein
   ids: MetaCyc RXN-21058
Gene names in square brackets are Swiss-Prot proteins with that EC number.